Pathway figure: Abbreviated illustration of glucocerebrosidase (GBA) protein folding and degradation pathway
Paper: An innovative approach to the treatment of Gaucher disease and possibly other metabolic disorders of the brain. Roscoe O. Brady, et al. J Inherit Metab Dis. ;36(3):451-454. PMC4748852, F1
Automatic matches of the figure's words to Homo sapiens gene names (unchecked): HSP90AA1, HDAC3, HDAC2, HDAC8, MARVELD2, HDAC1

Caption: Abbreviated illustration of glucocerebrosidase (GBA) protein folding and degradation pathway. Nascent GBA peptide is recognized by molecular chaperon Hsp70. The enzyme is folded and assembled through other chaperon/cochaperonin systems such as eukaryotic chaperonin TRiC/CCT (TCP1-ring complex or chaperonin containing TCP1/CCT). Successfully folded GBA is transported to the lysosome for its biologic function. Unnatural conformation of GBA due to missense mutations leads to inappropriate protein folding and Hsp90 binding that directs the peptide to premature degradation through the ubiquitin-proteasome system. Histone deacetylase inhibitors (HDACi) appear to affect Hsp90 binding and increase protein stability and the quantity of functioning enzyme
